Organism: Pseudomonas aeruginosa PAO1
Location: Cytoplasmic
General function: RNA metabolic process, cellular protein metabolic process, cellular protein modification process
Specific function: catalytic activity, ATP binding, metal ion binding

Reactions:
alpha-N-Peptidyl-LGlutamate + L-glutamate + ATP => CPD0-2471 + ADP + phosphate + Hydrogen ion

Gene Ontology:
Function: catalytic activity; ATP binding; metal ion binding
Process: RNA metabolic process; cellular protein metabolic process; cellular protein modification process

Protein: ribosomal protein S6 modification protein (rimK, PA5197)